CHMP2A: pathway-derived functional interactions
Reactome functional interaction network. Organism: Homo sapiens.

- CHMP2A acts on [activation, same complex, shared input] RPS27A, UBA52, UBB, UBC.
- CHMP2A acts on [activation] ARL13B, CETN1, CFTR, GABARAP, GABARAPL1, GABARAPL2, HBB, HDAC6, HSPA8, IFT88, MAP1LC3A, MAP1LC3B, MAP1LC3C, PARK7, PCNT, PLIN2, PLIN3, PPIA, RNASE1.
- CHMP2A is acted on by [catalysis, same complex, same reaction, shared input] VPS4A.
- CHMP2A is acted on by [catalysis, same complex, shared input] CHMP5, VPS4B, VTA1.
- CHMP2A is functionally linked, without direction, to [same complex, same reaction, shared input] MVB12A, MVB12B, TSG101, UBAP1, VPS28, VPS37A, VPS37B, VPS37C, VPS37D.
- CHMP2A is functionally linked, without direction, to [same complex, same reaction] CHMP1A.
- CHMP2A is functionally linked, without direction, to [same complex, shared input] AP1G2, CC2D1B, CHMP3, CHMP4A, CHMP4B, CHMP4C, CHMP6, CHMP7, HGS, IST1, LEMD2, NEDD4L, PDCD6IP, SNF8, SPAST, VPS25, VPS36.
- CHMP2A is functionally linked, without direction, to [same reaction] BECN1, GSDMD, PIK3C3, PIK3R4, UVRAG.
- CHMP2A is functionally linked, without direction, to [shared input] CHMP2B.